Caption: Biosynthetic pathway for PQQ. A five-residue portion of PqqA (Glu-Val-Thr-Leu-Tyr) is depicted. The radical SAM enzyme PqqE forms a C-C crosslink between the Glu and Tyr residues with the assistance of PqqD. Protease activity (perhaps involving PqqF) trims the compound to just the crosslinked dimer, which is oxidized by the iron-containing enzyme PqqB. Imine formation followed by tautomerization yields the AHQQ intermediate. PqqC then catalyzes four sequential two-electron oxidation steps, three of which use O2 and form H2O2 whereas one step uses H2O2 and forms two molecules of water.
Paper: Biological pincer complexes. Jorge Nevarez, et al. ChemCatChem. ;12(17):4242-4254. PMC7561051, S1
Pathway figure: Biological pincer complexes
